Organism: Homo sapiens
Source: UniProt tissue, tissue

Members (8):
- BCL2L12, DMRTC1, ERO1B, FAH, GPR61, RARRES2, TIMP4, USH2A

Category: Many other tissues